A KEGG ortholog group

## Functional classification
KEGG Orthology (KO) > Brite Hierarchies > Protein families: genetic information processing > Transcription factors
Transcription factors > Prokaryotic type > Helix-turn-helix > DeoR family

Name of this ortholog: DeoR family transcriptional regulator, fructose operon transcriptional repressor
KEGG ortholog K03436
Symbol: fruR2, fruR

## Genes in model organisms
Bacillus subtilis subsp. subtilis 168: fruR

## Cross-references
COG: COG1349
